Pathway: N(7)-methylguanine-tRNA biosynthesis
Organism: Staphylococcus haemolyticus (strain JCSC1435)

Class: tRNA modification

Member: tRNA (guanine-N(7)-)-methyltransferase, gene trmB (SH1174), UniProt Q4L792, EC 2.1.1.33
  guanosine(46) in tRNA + S-adenosyl-L-methionine = N(7)-methylguanosine(46) in tRNA + S-adenosyl-L-homocysteine [RHEA:42708]
  Evidence for the pathway: by sequence model
